Reaction: coenzyme M + monomethylamine = methyl-coenzyme M + NH4(+)
Not balanced or not checked.
Compounds:
- coenzyme M (MNXM399; chebi:58319), C2H5O3S2, charge -1, SMILES O=S(=O)([O-])CCS
- monomethylamine (MNXM8882; seedM:cpd15895)
- methyl-coenzyme M (MNXM671; chebi:58286), C3H7O3S2, charge -1, SMILES CSCCS(=O)(=O)[O-]
- NH4(+) (MNXM729302; chebi:28938), H4N, charge 1, SMILES [H][N+]([H])([H])[H]

The same reaction in each source database:
- ModelSEED: CoM + monomethylamine = NH3 + Methyl CoM

Names: Monomethylamine methyltransferase; MMAMT

Source identifiers: ModelSEED rxn10572
MetaNetX MNXR136368
